Organism: Salmonella choleraesuis (strain SC-B67)

Sub-pathway: isopentenyl diphosphate from 1-deoxy-D-xylulose 5-phosphate
Step 1 of 6: 1-deoxy-D-xylulose 5-phosphate reductoisomerase, gene dxr (SCH_0220), UniProt Q57T35, EC 1.1.1.267
  1-deoxy-D-xylulose 5-phosphate + NADPH + H(+) => 2-C-methyl-D-erythritol 4-phosphate + NADP(+) [RHEA:13717]
  Cofactors: Mg(2+), Mn(2+)
  Evidence for the pathway: by sequence model
Step 2 of 6: 2-C-methyl-D-erythritol 4-phosphate cytidylyltransferase, gene ispD (SCH_2862), UniProt Q57KJ4, EC 2.7.7.60
  2-C-methyl-D-erythritol 4-phosphate + CTP + H(+) = 4-CDP-2-C-methyl-D-erythritol + diphosphate [RHEA:13429]
  Evidence for the pathway: by sequence model
Step 3 of 6: 4-diphosphocytidyl-2-C-methyl-D-erythritol kinase, gene ispE (SCH_1773), UniProt Q57NN2, EC 2.7.1.148
  4-CDP-2-C-methyl-D-erythritol + ATP = 4-CDP-2-C-methyl-D-erythritol 2-phosphate + ADP + H(+) [RHEA:18437]
  Function: Catalyzes the phosphorylation of the position 2 hydroxy group of 4-diphosphocytidyl-2C-methyl-D-erythritol.
  Evidence for the pathway: by sequence model
Step 4 of 6: 2-C-methyl-D-erythritol 2,4-cyclodiphosphate synthase, gene ispF (SCH_2861), UniProt Q57KJ5, EC 4.6.1.12
  4-CDP-2-C-methyl-D-erythritol 2-phosphate = 2-C-methyl-D-erythritol 2,4-cyclic diphosphate + CMP [RHEA:23864]
  Cofactors: a divalent metal cation
  Evidence for the pathway: by sequence model
Step 5 of 6: 4-hydroxy-3-methylbut-2-en-1-yl diphosphate synthase (flavodoxin), gene ispG (SCH_2520), UniProt Q57LI6, EC 1.17.7.3
  (2E)-4-hydroxy-3-methylbut-2-enyl diphosphate + oxidized [flavodoxin] + H2O + 2 H(+) = 2-C-methyl-D-erythritol 2,4-cyclic diphosphate + reduced [flavodoxin] [RHEA:43604]
  Cofactors: [4Fe-4S] cluster
  Function: Converts 2C-methyl-D-erythritol 2,4-cyclodiphosphate (ME-2,4cPP) into 1-hydroxy-2-methyl-2-(E)-butenyl 4-diphosphate.
  Evidence for the pathway: by sequence model
Step 6 of 6: 4-hydroxy-3-methylbut-2-enyl diphosphate reductase, gene ispH (SCH_0043), UniProt Q57TL2, EC 1.17.7.4
  isopentenyl diphosphate + 2 oxidized [2Fe-2S]-[ferredoxin] + H2O = (2E)-4-hydroxy-3-methylbut-2-enyl diphosphate + 2 reduced [2Fe-2S]-[ferredoxin] + 2 H(+) [RHEA:24488]
  dimethylallyl diphosphate + 2 oxidized [2Fe-2S]-[ferredoxin] + H2O = (2E)-4-hydroxy-3-methylbut-2-enyl diphosphate + 2 reduced [2Fe-2S]-[ferredoxin] + 2 H(+) [RHEA:24825]
  Cofactors: [4Fe-4S] cluster
  Evidence for the pathway: by sequence model

Pathway: isopentenyl diphosphate biosynthesis via DXP pathway (isoprenoid biosynthesis) in Salmonella choleraesuis (strain SC-B67).
